Reaction: 2 H(+) (MNXM1) + a [protein]-O-phospho-L-serine (MNXM21335) + ADP (MNXM40333) = ATP (MNXM3) + Protein-L-serines (MNXM680861)
Mass and charge balanced.
Compounds:
- H(+) (MNXM1; mnx:PROTON), H, charge 1, SMILES [H+]
- a [protein]-O-phospho-L-serine (MNXM21335; metacycM:Protein-Phosphoserines), C3H4NO5P*2, charge -2, SMILES [*]N[C@@H](COP(=O)([O-])[O-])C([*])=O
- ADP (MNXM40333; chebi:456216), C10H12N5O10P2, charge -3, SMILES NC1=NC=NC2=C1N=CN2[C@@H]1O[C@H](COP(=O)([O-])OP(=O)([O-])[O-])[C@@H](O)[C@H]1O
- ATP (MNXM3; chebi:30616), C10H12N5O13P3, charge -4, SMILES NC1=NC=NC2=C1N=CN2[C@@H]1O[C@H](COP(=O)([O-])OP(=O)([O-])OP(=O)([O-])[O-])[C@@H](O)[C@H]1O
- Protein-L-serines (MNXM680861; seedM:cpd27943), C3H6NO2*2, charge 1, SMILES [*][NH2+][C@@H](CO)C([*])=O

The same reaction in each source database:
- ModelSEED: ATP + Protein-L-serines = ADP + H+ + Protein-Phosphoserines

Names: cAMP-dependent protein kinase; dual-specificity kinase
EC numbers: 2.7.11.11 (cAMP-dependent protein kinase); 2.7.12.1 (dual-specificity kinase)
Source identifiers: ModelSEED rxn43432
MetaNetX MNXR185149
